VARS1 (Homo sapiens): relations recorded in PathBank
These relations were computed from reaction records, so a cited paper may support only one of the underlying steps.

VARS1 catalyses a step that precedes the step catalysed by ADSL; AK1; AMPD1 [PMID 1429593, 8428657, 9857047]; APRT; ASNS; DARS1; ENPP1; EPRS1; NARS1; PRPS1L1; SEPHS2.